# L-Phenylglycine
KEGG compound C18623
Also called: Phenylglycine

Properties:
Formula: C8H9NO2
Exact mass: 151.0633
Mol weight: 151.16

Reactions:
Acetyl-CoA + L-Phenylglycine <=> (2S)-2-Acetylamino-2-phenylacetic acid + CoA (R13515, EC 2.3.1.331)

Cross-references:
PubChem: 124489297
PDB-CCD: 004[PDBj]
